Crosstalk with the TGFB/BMP SMAD pathway at focal adhesions (FA)
It Takes Two to Tango: Endothelial TGFβ/BMP Signaling Crosstalk with Mechanobiology. Christian Hiepen, et al. Cells. 2020 Sep;9(9):1965. PMC7564048, F3

Crosstalk with the TGFβ/BMP SMAD pathway at focal adhesions (FA). In angiogenesis tip-cells at the sprouting front (a) emerging from pre-existing blood vessels (b) display enhanced FA-ECM contacts and filamentous (F-) actin driven filopodia (c). Exemplified at the sprouting front (lower caption), actin reorganization is in part orchestrated by non-SMAD signaling. FAs influence mechanical properties of the ECM, including stiffness. These contacts are mainly mediated by integrins, providing the cell with inside-out signaling properties. Integrins can directly bind ECM molecules outside the cell and are indirectly bound to the intracellular contractile actomyosin cytoskeleton. Endoglin (ENG) interacts with both, integrins and signaling receptors. TGFβ in its latent form (LAP-TGFβ) is bound to ECM filaments via LTBP. Viscoelastic properties of ECM directly influence integrin-mediated TGFβ retrieval from LAP-TGFβ-LTBP complexes. Integrins release mature TGFβ from the latent complex by exerting pulling forces, through the contraction of the actomyosin cytoskeleton. Stiff ECM allows more efficient release of mature ligand than soft ECM. In a feedback-loop, SMAD signaling in turn regulates the expression of ECM genes, integrins, and MMPs, which support the softening and the release of ligands by degrading the ECM. Abbreviations: ENG—endoglin, LAP—latency associated peptide, ECM—extracellular matrix, LTBP—latent TGFβ- binding protein, and MMPs—matrix metalloproteinases.

Text mining of the figure suggests these Homo sapiens genes: BMPR2, ENG, LAP
